MNXR197073: reaction in the MetaNetX namespace

Reaction: 2,3',4,6-tetrahydroxybenzophenone + an oxidized flavin + H2O = 2,4,6-trihydroxybenzophenone + a reduced flavin + O2
Not balanced or not checked.
Compounds:
- 2,3',4,6-tetrahydroxybenzophenone (MNXM3153; chebi:77647), C13H9O5, charge -1, SMILES O=C(C1=CC(O)=CC=C1)C1=C(O)C=C(O)C=C1[O-]
- an oxidized flavin (MNXM729100; chebi:60531), C12H8N4O2*, charge -1, SMILES [*]N1C2=CC(C)=C(C)C=C2N=C2C(=O)[N-]C(=O)N=C21
- H2O (WATER; mnx:WATER), H2O, charge 0, SMILES [H]O[H]
- 2,4,6-trihydroxybenzophenone (MNXM34486; chebi:77765), C13H9O4, charge -1, SMILES O=C(C1=CC=CC=C1)C1=C(O)C=C(O)C=C1[O-]
- a reduced flavin (MNXM728238; chebi:62787), C12H11N4O2*, charge 0, SMILES [*]N1C2=CC(C)=C(C)C=C2NC2=C1NC(=O)NC2=O
- O2 (MNXM735438; chebi:15379), O2, charge 0, SMILES O=O
EC numbers: 1.14.14

The same reaction in each source database:
- MetaCyc RXN-7482: 2,4,6-trihydroxybenzophenone + dioxygen + a reduced [NADPH-hemoprotein reductase] => 2,3',4,6-tetrahydroxybenzophenone + an oxidized [NADPH-hemoprotein reductase] + H2O
